Krt19 (MGI:MGI:96693)
GO-CAM causal activity model. Organism: Mus musculus.

Annotated activities:
- Krt19 acts causally upstream of or within cell differentiation involved in embryonic placenta development (occurs in extraembryonic component) [genetic interaction: PMID 11062258]
- Krt19 acts causally upstream of or within Notch signaling pathway [direct assay: PMID 25446530]
- Krt19 has protein binding; input Pls1; occurs in enterocyte [physical interaction: PMID 19321664]
Other statements:
- Krt19 (located in Z disc (part of cardiac muscle cell)) [direct assay: PMID 15247274]
- Krt19 (located in cell periphery) [sequence orthology: PMID 19185580]
- Krt19 (located in sarcolemma (part of cardiac muscle cell)) [direct assay: PMID 15247274]
- Krt19 (located in terminal web (part of enterocyte)) [direct assay: PMID 19321664]